MNXR204944: reaction in the MetaNetX namespace

Reaction: D-glucopyranose 1-phosphate (MNXM1364212) = Glycogen (MNXM738131) + phosphate (MNXM9)
Not balanced or not checked.
Compounds:
- D-glucopyranose 1-phosphate (MNXM1364212; chebi:57629), C6H11O9P, charge -2, SMILES O=P([O-])([O-])OC1O[C@H](CO)[C@@H](O)[C@H](O)[C@H]1O
- Glycogen (MNXM738131; keggC:C00182), C24H42O21, charge 0, SMILES OC[C@H]1O[C@H](OC[C@H]2O[C@H](O[C@H]3[C@H](O)[C@@H](O)[C@@H](O)O[C@@H]3CO)[C@H](O)[C@@H](O)[C@@H]2O[C@H]2O[C@H](CO)[C@@H](O)[C@H](O)[C@H]2O)[C@H](O)[C@@H](O)[C@@H]1O
- phosphate (MNXM9; chebi:43474), HO4P, charge -2, SMILES [H]OP(=O)([O-])[O-]

The same reaction in each source database:
- VMH GLCP: hydrogenphosphate + glycogen => D-Glucose 1-phosphate
